methylmalonyl-CoA mutase (EC 5.4.99.2): catalytic mechanism

Isomerising two important metabolites gives this enzyme significance in the degradation of some amino acids and odd-chain fatty acids, as well as (in bacteria) the biosynthesis of propionate. Like several other mutases, it uses adenosylcobalamin (Vitamin B12) to produce the free radicals essential for the rearrangement, and its sequence is rather well conserved between prokaryotes and eukaryotes.
Reference protein: Methylmalonyl-CoA mutase large subunit, mutB (P11653) of Propionibacterium freudenreichii subsp. shermanii; Methylmalonyl-CoA mutase small subunit, mutA (P11652) of Propionibacterium freudenreichii subsp. shermanii
Reaction: succinyl-CoA(5-) (CHEBI:57292) => (R)-methylmalonyl-CoA(5-) (CHEBI:57326)

Catalytic residues:
- His244 (His244 in PDB 1req chain A, CATH 3.20.20.240): electrostatic stabiliser, proton acceptor, proton donor
- His610 (His610 in PDB 1req chain A, CATH 3.40.50.280): metal ligand
- Tyr243 (Tyr243 in PDB 1req chain A, CATH 3.20.20.240): electrostatic stabiliser, radical stabiliser
- Asp608 (Asp608 in PDB 1req chain A, CATH 3.40.50.280): electrostatic stabiliser
- Tyr89 (Tyr89 in PDB 1req chain A, CATH 3.20.20.240): electrostatic stabiliser, radical stabiliser
- Lys604 (Lys604 in PDB 1req chain A, CATH 3.40.50.280): electrostatic stabiliser

Mechanism proposal 1 (rating 3 of 3): The protein can assist in catalysis in two ways; firstly by encouraging the homolytic cleavage of the Co-C bond in the cofactor, and then during the rearrangement itself. In the first of these two considerations, the axial ligand His610 is clearly important - the 2.5 A bond it forms to Co encourages formation of the active Co(II) species. To maintain this bond length, Asp608 forms a strong H-bond to His610, but this will induce a negative charge on the His, strengthening the Co-C bond. This undesired side-effect is compensated for by Lys604, which is positively charged and bonds to the other side of Asp608. In addition to this triad of residues, several are involved in the rearrangement, although a detailed catalytic mechanism has not yet been elucidated. Arg207 seems to be important in holding the carboxyl group of the substrate in the correct position for catalysis. His244 stabilises the intermediate, as shown by mutagenesis. Mutagenesis also demonstrates that changing Tyr89 to Phe slows both the homolysis of the Co-C bond and the rearrangement itself.
Step 1. The Co(II)-C bond of the B12 cofactor undergoes homoloysis, forming the adenosyl radical and Co(I).
Step 2. The adenosyl radical abstracts a hydrogen from the substrate.
Step 3. The substrate radical attacks its own carbonyl carbon, forcing the radical onto the oxygen, which deprotonates His244.
Step 4. His244 deprotonates the oxygen, which causes radical rearrangement and the cleavage of the propane ring formed, the radical ends up on the newly formed CH2 branch.
Step 5. The substrate radical abstracts a hydrogen from the adenosine, re-forming the adenosyl radical.
Step 6. The adenosyl radical and Co(I) undergo colligation, reforming the B12 cofactor.
Chemical components: cyclisation, decyclisation, bimolecular homolytic elimination, radical termination, intermediate terminated, radical formation, cofactor used, intramolecular homolytic addition, hydrogen transfer, intermediate formation, decoordination from a metal ion, proton transfer, colligation, native state of cofactor regenerated, radical propagation, overall product formed, coordination to a metal ion, homolysis, overall reactant used, native state of enzyme regenerated
References: Stabilization of Radical Intermediates by an Active-Site Tyrosine Residue in Methylmalonyl-CoA Mutase†,‡ (PMID:9772164); Crystal Structure of Substrate Complexes of Methylmalonyl-CoA Mutase (PMID:10387043); How coenzyme B12 radicals are generated: the crystal structure of methylmalonyl-coenzyme A mutase at 2 å resolution (PMID:8805541); Characterization of a Succinyl-CoA Radical−Cob(II)alamin Spin Triplet Intermediate in the Reaction Catalyzed by Adenosylcobalamin-Dependent Methylmalonyl-CoA Mutase† (PMID:15736925); Protection of Radical Intermediates at the Active Site of Adenosylcobalamin-Dependent Methylmalonyl-CoA Mutase†,‡ (PMID:10924114); Adenosylcobalamin-dependent isomerases: new insights into structure and mechanism (PMID:11578922); Understanding the Mechanism of B12-Dependent Diol Dehydratase: A Synergistic Retro-Push−Pull Proposal (PMID:11456766); Conformational changes on substrate binding to methylmalonyl CoA mutase and new insights into the free radical mechanism. (PMID:9655823); Role of vitamin B12 on methylmalonyl-CoA mutase activity (PMID:22661206); Quantum catalysis in B12-dependent methylmalonyl-CoA mutase: experimental and computational insights (PMID:16873121); Alternative Pathways for Radical Dissipation in an Active Site Mutant of B12-Dependent Methylmalonyl-CoA Mutase† (PMID:16503649); Coupling of hydrogenic tunneling to active-site motion in the hydrogen radical transfer catalyzed by a coenzyme B12-dependent mutase (PMID:17581872); Mutagenesis of a Conserved Glutamate Reveals the Contribution of Electrostatic Energy to Adenosylcobalamin Co–C Bond Homolysis in Ornithine 4,5-Aminomutase and Methylmalonyl-CoA Mutase (PMID:23311430); Charge Separation Propensity of the Coenzyme B12–Tyrosine Complex in Adenosylcobalamin-Dependent Methylmalonyl–CoA Mutase Enzyme (PMID:26286568)
